ubiquitin-conjugating enzyme E2 E
KEGG ortholog K20217
Symbol: UBE2E
EC: 2.3.2.23

Pathways:
  Ubiquitin mediated proteolysis (map04120)

Functional classification:
  KEGG Orthology (KO) > Brite Hierarchies > Protein families: genetic information processing > Ubiquitin system
  Enzymes > 2. Transferases > 2.3  Acyltransferases > 2.3.2  Aminoacyltransferases > 2.3.2.23  E2 ubiquitin-conjugating enzyme
  Ubiquitin system > Ubiquitin-conjugating enzymes (E2) > Ubiquitin-conjugating enzymes

Genes in model organisms:
  Homo sapiens (human): UBE2E3, UBE2E1, UBE2E2
  Mus musculus (house mouse): Ube2e2, Ube2e3, Ube2e1, Gm12722
  Drosophila melanogaster (fruit fly): CG2574, CG5440, Ubc2
  Arabidopsis thaliana (thale cress): FUS9
  Rattus norvegicus (rat): Ube2e1, Ube2e3, Ube2e2
  Danio rerio (zebrafish): ube2e3, ube2e2, ube2e1

Cross-references:
  GO: 0061631

References:
  Takeuchi T et al. Link between the ubiquitin conjugation system and the ISG15 conjugation system: ISG15 conjugation to the UbcH6 ubiquitin E2 enzyme. J Biochem 138:711-9 (2005) doi:10.1093/jb/mvi172
  Nuber U et al. Cloning of human ubiquitin-conjugating enzymes UbcH6 and UbcH7 (E2-F1) and characterization of their interaction with E6-AP and RSP5. J Biol Chem 271:2795-800 (1996) PMID:8576257
